Reaction catalysed:
- leukotriene C4 + H2O = leukotriene D4 + L-glutamate
Rhea reactions: leukotriene C4 + H2O = leukotriene D4 + L-glutamate (RHEA:31563)
Pathways recorded on its proteins:
- Sulfur metabolism; glutathione metabolism (9)
- Lipid metabolism; leukotriene D4 biosynthesis (7)
- Secondary metabolite biosynthesis (1)

Swiss-Prot proteins (9 in 6 organisms):
- Homo sapiens (Human): GGT1 (P19440), GGT5 (P36269)
- Mus musculus (Mouse): Ggt1 (Q60928), Ggt5 (Q9Z2A9)
- Penicillium shearii (Eupenicillium shearii): kpbP (P9WEC7)
- Rattus norvegicus (Rat): Ggt1 (P07314), Ggt5 (Q9QWE9)
- Sus scrofa (Pig): GGT1 (P20735)
- Trichophyton mentagrophytes (strain ATCC MYA-4681 / CBS 112371) (Arthroderma benhamiae): ARB_02921 (D4B387)

This is EC 3.4.19.14, leukotriene-C4 hydrolase.
Other names: gamma-glutamyl leukotrienase
Class: Hydrolases (EC 3.-.-.-) > Acting on peptide bonds (peptidases) (EC 3.4.-.-) > Omega peptidases (EC 3.4.19.-)
Comments:
- The mouse enzyme is specific for leukotriene C4, while the human enzyme also has considerable activity toward glutathione and oxidized glutathione (cf. EC 3.4.19.13).
